Kinetic measurements of one enzymatic reaction
Ophiophagus hannah: L-amino-acid oxidase (EC 1.4.3.2).
  forward direction; rate law Michaelis-Menten; pH 8.5, 25 °C; kcat/Km(L-Glutamic acid-gamma-ethyl ester) 5628 M^-1 s^-1, kcat 43.3 s^-1, concentration(unknown compound) 0.005 mg/ml, Km(L-Glutamic acid-gamma-ethyl ester) 0.0077 M

Reaction: H2O + O2 + L-Glutamic acid-gamma-ethyl ester <-> NH3 + H2O2 + 2-Oxoglutarate-gamma-ethyl ester (SABIO-RK)
MetaNetX Reaction: MNXR129363